A drug

## Properties
Formula: C6400H9970 N1700O2015S42
Exact mass: 144225.8213
Mol weight: 144314.63
Type: Peptide Monoclonal antibody
Sequence: (Heavy chain) QVQLVQSGAE VKKPGSSVKV SCKASGGTFV EYAISWVRQA PGQGLEWMGG IIPAFGTAQY AQKFQGRVTI TADESTSTAY MELSSLRSED TAVYYCARGA GYYGDKDPMD VWGQGTTVTV SSASTKGPSV FPLAPSSKST SGGTAALGCL VKDYFPEPVT VSWNSGALTS GVHTFPAVLQ SSGLYSLSSV VTVPSSSLGT QTYICNVNHK PSNTKVDKKV EPKSCDKTHT CPPCPAPELL GGPSVFLFPP KPKDTLMISR TPEVTCVVVD VSHEDPEVKF NWYVDGVEVH NAKTKPREEQ YNSTYRVVSV LTVLHQDWLN GKEYKCKVSN KALPAPIEKT ISKAKGQPRE PQVYTLPPSR DELTKNQVSL TCLVKGFYPS DIAVEWESNG QPENNYKTTP PVLDSDGSFF LYSKLTVDKS RWQQGNVFSC SVMHEALHNH YTQKSLSLSP GK (Light chain) DIQLTQSPSS LSASVGDRVT ITCRASQSIS SYLNWYQQKP GKAPKLLIYA ASSLQSGVPS RFSGSGSGTD FTLTISSLQP EDFATYYCQQ VLHTITFGGG TKVEIKRTVA APSVFIFPPS DEQLKSGTAS VVCLLNNFYP REAKVQWKVD NALQSGNSQE SVTEQDSKDS TYSLSSTLTL SKADYEKHKV YACEVTHQGL SSPVTKSFNR GEC (Disulfide bridge: H22-H96, H149-H205, H225-L213, H231-H'231, H234-H'234, H266-H326, H372-H430, H'22-H'96, H'149-H'205, H'225-L'213, H'266-H'326, H'372-H'430, L23-L88, L133-L193, L'23-L'88, L'133-L'193)

## Efficacy
Antineoplastic

## Targets
CD96

The drug described above: Nelistotug (USAN/INN)
KEGG drug D12914

## Classification
Target-based classification of drugs > Cell surface molecules and ligands > Other cell surface molecules > CD molecules > CD96

## Comment
Treatment of solid tumors

## Cross-references
CAS: 2645437-82-5
PubChem: 497621327
